Pathway figure: Flavonoid metabolism pathway in stylo roots response to P deficiency
Paper: Metabolic alterations provide insights into Stylosanthes roots responding to phosphorus deficiency. Jiajia Luo, et al. BMC Plant Biol. 2020;20:85. PMC7036231, Fig. 7

Caption: Flavonoid metabolism pathway in stylo roots response to P deficiency. The pathway was designed based on KEGG pathways (http://www.kegg.jp/kegg/pathway.html) as described by Zhang et al. [] and Kc et al. []. The light red, blue, yellow and grey colors indicate up-regulated, down-regulated, no response and no identified metabolites in metabolome, respectively. The solid arrows show direct and dotted arrows represent indirect and speculated steps in the pathway. Important genes are marked on the metabolic procedure
